A KEGG ortholog group

## Pathways
- Cell cycle (map04110)
- Cell cycle - yeast (map04111)
- Meiosis - yeast (map04113)
- Oocyte meiosis (map04114)
- Ubiquitin mediated proteolysis (map04120)
- Human T-cell leukemia virus 1 infection (map05166)
- Viral carcinogenesis (map05203)

## Diseases
- Oocyte/zygote/embryo maturation arrest (H01897)

## Functional classification
- KEGG Orthology (KO) > Brite Hierarchies > Protein families: genetic information processing > Ubiquitin system
- KEGG Orthology (KO) > Brite Hierarchies > Protein families: genetic information processing > Chromosome and associated proteins
- Ubiquitin system > Ubiquitin ligases (E3) > Multi subunit type E3 > APC/C > Target recognizing subunit
- Chromosome and associated proteins > Eukaryotic type > Sister chromatid separation proteins > APC/C complex

Name of this ortholog: cell division cycle 20, cofactor of APC complex
KEGG ortholog K03363
Symbol: CDC20

## Genes in model organisms
- Homo sapiens (human): CDC20
- Mus musculus (house mouse): Cdc20
- Drosophila melanogaster (fruit fly): fzy
- Saccharomyces cerevisiae (budding yeast): CDC20
- Arabidopsis thaliana (thale cress): CDC20.2, CDC20.1, CDC20.4, CDC20.3, CDC20.5, AT5G27945
- Rattus norvegicus (rat): Cdc20
- Danio rerio (zebrafish): cdc20
- Schizosaccharomyces pombe (fission yeast): slp1
- Oryza sativa japonica (Japanese rice): 4330430, 4336870, 4346480

## Cross-references
- COG: COG2319

## References
- Weinstein J et al. A novel mammalian protein, p55CDC, present in dividing cells is associated with protein kinase activity and has homology to the Saccharomyces cerevisiae cell division cycle proteins Cdc20 and Cdc4. Mol Cell Biol 14:3350-63 (1994) PMID:7513050
- Yang Y et al. A Cdc20-APC ubiquitin signaling pathway regulates presynaptic differentiation. Science 326:575-8 (2009) doi:10.1126/science.1177087
- Pan J and Chen RH. Spindle checkpoint regulates Cdc20p stability in Saccharomyces cerevisiae. Genes Dev 18:1439-51 (2004) doi:10.1101/gad.1184204
